Organism: Homo sapiens
Assembly: Heterodimer

Components:
C3 processed chain (Complement C3, UniProt P01024-PRO_0000005908), 1 copy
C3 processed chain (Complement C3, UniProt P01024-PRO_0000005911), 1 copy

Disease: Complement component 3 (C3) deficiency [MONDO:0013417]: a rare, autosomal recessive defect of the complement classical pathway. Patients develop recurrent, severe, pyogenic infections because of ineffective opsonization of pathogens. Some patients may also develop autoimmune disorders, such as arthralgia and vasculitic rashes, lupus-like syndrome and membranoproliferative glomerulonephritis.; Atypical hemolytic-uremic syndrome with C3 anomaly [MONDO:0016244 & MONDO:0013043]: an autosomal dominant, atypical form of hemolytic-uremic syndrome (aHUS, a thrombotic microangiopathy) characterized by mechanical hemolytic anemia, thrombocytopenia, and renal dysfunction.; Age-related macular degeneration [EFO:0001365]: age-related macular degeneration usually in older adults which results in a loss of vision in the center of the visual field (the macula lutea) because of damage to the retina. Manifests as ophthalmoscopically visible yellowish accumulations of protein and lipid that lie beneath the retinal pigment epithelium and within an elastin-containing structure known as Bruch membrane. Occurs in dry and wet forms. Most common cause of irreversible vision loss in the developed world.
Reactome: R-HSA-166832
PDB structures: 5fo7, 3g6j
Evidence: physical interaction evidence used in manual assertion (ECO:0000353); wwpdb:2i07
References: PMID 27782329, PMID 6225800, PMID 27013439, PMID 19196712, PMID 17051160, PMID 6559201, PMID 15454921, PMID 21205667, PMID 17051150, PMID 26489954

Complex: Complement C3b complex
Complex Portal accession: CPX-973

A protein complex of the alternative pathway of complement activation of the innate immune system. Complement C3 precursor is activated by cleavage into C3a and C3b by C3 convertases, either C4bC2a in the classical and lectin pathways or C3(H2O)Bb, C3bBb, C3bBbC3b, C3bBbP or C3bBbC3bP in the alternative pathway. C3b acts as an opsonin and interacts with glycoproteins and carbohydrates on pathogenic or apoptotic target cell surfaces through its reactive thioester moiety. Opsonization of target cells leads to enhanced phagocytosis, lysis of target cells via membrane attack complex (CPX-6159) assembly, clearance of antibody-antigen complexes and up-regulation of the adaptive response. Activation of C3b leads to an amplification cascade that generates more C3 convertase, deposits more C3b at the local site and switches C3 convertases to C5 convertases. To protect host cells from inadvertent complement activation the activation of C3b is tightly regulated by either disrupting the C3 convertases or aiding in the proteolytic degradation of C3b. Bacteria and viruses possess C3b proteases to evade the complement response. Lack of protection, due to familial mutations in the complement genes or the presence of autoantibodies against regulators has been linked to atypical hemolytic uremic syndrome (aHUS) and C3 glomerulopathies (C3G) in kidneys and age-related macular degeneration (AMD) in eyes. Conditions of chronic and acute inflammations, as in rheumatoid arthritis, strokes, and heart attacks, become aggravated by complement activation against the disturbed tissue.

Properties: The alternative pathway is continuously activated at a low level. C3 precursor is first processed by the removal of 4 Arg residues and spontaneous hydrolysis due to the breakdown of the internal thioester bond forms C3(H2O) (disulfide bonded P01024-PRO_0000005909 & P01024-PRO_0000005908). C3(H2O) subsequently binds factor B that is cleaved by Factor D (P00746) into 2 fragments: CFBa and CFBb. CFBb, a serine protease, then combines with complement factor C3(H2O) or C3b to generate the C3 or C5 convertases. Proteolytic cleavage of C3 to C3b is accompanied by large conformational changes that result in the exposure of cryptic binding sites required for convertase assembly and regulation. This includes a significant movement of the thioester-bond-containing domain through which C3b attaches to target surfaces.

Gene Ontology: extracellular space (GO:0005615); complement binding (GO:0001848); positive regulation of opsonization (GO:1903028); complement activation (GO:0006956); positive regulation of phagocytosis (GO:0050766); positive regulation of immune response (GO:0050778); regulation of complement activation (GO:0030449); opsonization (GO:0008228)